A compound

[Properties]
  Formula: C4H3ClHgO
  Exact mass: 303.9579
  Mol weight: 303.109

This compound is 2-Furylmercury chloride.
KEGG compound C14282

[Cross-references]
  CAS: 5857-37-4
  PubChem: 17395282
  ChEBI: 34277
  NIKKAJI: J49.585I
